A biochemical reaction

Equation:
dTDP-L-rhamnose + 8-Demethyltetracenomycin C <=> dTDP + 8-Demethyl-8-alpha-L-rhamnosyltetracenomycin C

Compounds:
* dTDP (C00363, C10H16N2O11P2)
* dTDP-L-rhamnose (C03319, C16H26N2O15P2)
* 8-Demethyltetracenomycin C (C12379, C22H18O11)
* 8-Demethyl-8-alpha-L-rhamnosyltetracenomycin C (C20974, C28H28O15)

Substrate-product pairs:
* dTDP / dTDP-L-rhamnose (RC00005)
* 8-Demethyltetracenomycin C / 8-Demethyl-8-alpha-L-rhamnosyltetracenomycin C (RC00171)

Pathways:
* Biosynthesis of type II polyketide products (map01057)
* Metabolic pathways (map01100)
* Biosynthesis of secondary metabolites (map01110)

Modules:
* Elloramycin biosynthesis, 8-demethyltetracenomycin C => elloramycin A (M00784)

The reaction described above: dTDP-beta-L-rhamnose:8-demethyltetracenomycin-C alpha-L-rhamnosyltransferase
KEGG reaction R10955

Enzymes:
* 8-demethyltetracenomycin C L-rhamnosyltransferase (EC 2.4.1.331)

Orthologs:
* 8-demethyltetracenomycin C L-rhamnosyltransferase (elmGT, K19566)

Cross-references:
* RHEA: 42851
